NAD+ + L-Glutamic acid + H2O = NADH + 2-Oxo-glutaric acid + NH3 ( Arginine and Proline metabolism )

Organism: Homo sapiens
Source: INOH (Pathway Commons 12)

Steps:

Step 1: Oxidation/reduction
Inputs: L-Glutamic acid + H2O + NAD+
Outputs: NH3 + NADH + 2-Oxo-glutaric acid
Reversible.
Location: cell
Catalysed by: GLUD2 | GLUD1

Participating genes (2): GLUD1, GLUD2